MNXR206458: reaction in the MetaNetX namespace

Reaction: pitavastatin (MNXM160293) [side 1] + H(+) (MNXM1) [side 2] + ADP (MNXM40333) [side 2] + phosphate (MNXM9) [side 2] = pitavastatin (MNXM160293) [side 2] + ATP (MNXM3) [side 2] + H2O (WATER) [side 2]
Mass and charge balanced. Transport between compartments.
Compounds:
- pitavastatin (MNXM160293; chebi:32020), C25H24FNO4, charge 0, SMILES O=C(O)C[C@H](O)C[C@H](O)/C=C/C1=C(C2=CC=C(F)C=C2)C2=CC=CC=C2N=C1C1CC1
- H(+) (MNXM1; mnx:PROTON), H, charge 1, SMILES [H+]
- ADP (MNXM40333; chebi:456216), C10H12N5O10P2, charge -3, SMILES NC1=NC=NC2=C1N=CN2[C@@H]1O[C@H](COP(=O)([O-])OP(=O)([O-])[O-])[C@@H](O)[C@H]1O
- phosphate (MNXM9; chebi:43474), HO4P, charge -2, SMILES [H]OP(=O)([O-])[O-]
- ATP (MNXM3; chebi:30616), C10H12N5O13P3, charge -4, SMILES NC1=NC=NC2=C1N=CN2[C@@H]1O[C@H](COP(=O)([O-])OP(=O)([O-])OP(=O)([O-])[O-])[C@@H](O)[C@H]1O
- H2O (WATER; mnx:WATER), H2O, charge 0, SMILES [H]O[H]

The same reaction in each source database:
- VMH PTVSTATPtu: Water [cytosol] + ATP [cytosol] + pitavastatin [cytosol] => h [cytosol] + ADP [cytosol] + hydrogenphosphate [cytosol] + pitavastatin [extracellular]
